Organism: Homo sapiens

Regulation collected from pathway and interaction resources:
1. CDK1 (Cyclin-dependent kinase 1) activates or inhibits [this gene product] [ACSN, HINT, HPRD, Kinexus, NetworKIN, PhosphoPoint, PhosphoSite, REACH, RLIMS-P, SIGNOR, SPIKE, Sparser, Wang, dbPTM, iPTMnet, phosphoELM; PMID 10373560, 12124778, 12814430, 15037762, 15070733, 15279786, 15917306, 16123593, 17303408, 17660363, 18590585, 19652693, 7575488, 7681363, 8348613, 8515817, 9001210, 9268380, 11751453, 19858290, 27196765, 10564259, 12186947, 8428596, 16085715, 17570479, 23051732, 19489726, 30067982, 18285803]
2. CHEK1 (Serine/threonine-protein kinase Chk1) activates (majority of sources) or inhibits [this gene product] [ACSN, KEGG-MEDICUS, REACH, RLIMS-P, SIGNOR, SPIKE, Sparser; PMID 15070733, 15459660, 15798197, 17102137, 17116885, 17296725, 17384638, 17582221, 18677104, 19793801, 23508805, 23897299, 7681363, 8515817, 9268380, 19230643, 26930412, 28396830, 32518522, 20068082, 19500427]
3. CCNB1 (G2/mitotic-specific cyclin-B1) activates [this gene product] [ACSN, HINT, Wang; PMID 10373560, 12124778, 12814430, 15037762, 15070733, 15279786, 15917306, 16123593, 17303408, 17660363, 18590585, 19652693, 7575488, 7681363, 8348613, 8515817, 9001210, 9268380, 19858290, 33961781]
4. FBXW11 (F-box/WD repeat-containing protein 11) acts on [this gene product] [ACSN, HPRD, IntAct, Lit-BM-17, SPIKE; PMID 11900249, 12648680, 15459660, 15703371, 16697054, 17884153, 18931676, 19270156, 19622404, 19686080, 19809470, 19847258, 15070733, 16085715, 25241761, 22017875, 25332235, 25515538, 25900982, 17145710]
5. BTRC (F-box/WD repeat-containing protein 1A) inhibits [this gene product] [ACSN, HPRD, SIGNOR, SPIKE; PMID 11900249, 12648680, 15459660, 15703371, 16697054, 17884153, 18931676, 19270156, 19622404, 19686080, 19809470, 19847258, 15070733, 15340381, 16085715, 17145710]
6. PLK1 (Serine/threonine-protein kinase PLK1) inhibits (majority of sources) or activates [this gene product] [ACSN, HINT, HPRD, Kinexus, NCI-PID, PhosphoNetworks, PhosphoPoint, PhosphoSite, REACH, RLIMS-P, Reactome, SIGNOR, SPIKE, Sparser, Wang, dbPTM, iPTMnet, phosphoELM; PMID 18931676, 19270156, 19622404, 19686080, 15070733, 18469858, 32707033, 16085715, 15350223, 19489726, 23051732, 26899266, 28415805, 30067982, 18285803, 17145710]
7. SKP2 (S-phase kinase-associated protein 2) acts on [this gene product] [ACSN, HINT, HPRD; PMID 11900249, 12648680, 15459660, 15703371, 16697054, 17884153, 18931676, 19270156, 19622404, 19686080, 19809470, 19847258, 15070733, 33574575]
8. SKP1 (S-phase kinase-associated protein 1) acts on [this gene product] [ACSN; PMID 11900249, 12648680, 15459660, 15703371, 16697054, 17884153, 18931676, 19270156, 19622404, 19686080, 19809470, 19847258]
9. PLK2 (Serine/threonine-protein kinase PLK2) acts on [this gene product] [ACSN, PhosphoPoint, PhosphoSite; PMID 18931676, 19270156, 19622404, 19686080, 15070733, 16085715]
10. CDK2 (Cyclin-dependent kinase 2) inhibits [this gene product] [HINT, HPRD, PhosphoPoint, SIGNOR, iPTMnet; PMID 19858290, 20360007, 9268380, 7743995, 16085715]
11. AKT1 (RAC-alpha serine/threonine-protein kinase) acts on [this gene product] [HPRD, InnateDB, Kinexus, PhosphoSite, iPTMnet, phosphoELM; PMID 15964826, 33796458, 34570813]
12. BTRC+CUL1+SKP1 complex inhibits [this gene product] [SIGNOR, SPIKE; PMID 15340381, 24817118, 18285803]
13. [this gene product] ([this gene product]) acts on [this gene product] [HPRD, HPRD-phos, iPTMnet; PMID 17192257, 18691976, 19651622]
14. BRSK1 (Serine/threonine-protein kinase BRSK1) acts on [this gene product] [HPRD, PhosphoPoint, PhosphoSite, SIGNOR, iPTMnet, phosphoELM; PMID 15150265, 15964826]
15. BRSK2 (Serine/threonine-protein kinase BRSK2) acts on [this gene product] [HPRD, HPRD-phos, PhosphoPoint, PhosphoSite, iPTMnet, phosphoELM; PMID 15150265, 15964826]
16. CDCA3 (Cell division cycle-associated protein 3) inhibits [this gene product] [HPRD, SPIKE; PMID 12679038, 15733861]
17. CSNK2A1 (Casein kinase II subunit alpha) inhibits [this gene product] [HPRD, Kinexus, PhosphoPoint, PhosphoSite, SIGNOR, iPTMnet, phosphoELM; PMID 16085715, 16964243]
18. CCNB1+CDK1 complex inhibits [this gene product] [SIGNOR; PMID 23051732]
19. CDC14A (Dual specificity protein phosphatase CDC14A) activates [this gene product] [REACH, RLIMS-P, SIGNOR; PMID 23051732]
20. CSNK1D (Casein kinase I isoform delta) inhibits [this gene product] [PhosphoSite, SIGNOR, iPTMnet; PMID 24817118]
21. CSNK2A1+CSNK2B complex inhibits [this gene product] [SPIKE; PMID 16085715]
22. CSNK2B (Casein kinase II subunit beta) activates (majority of sources) or inhibits [this gene product] [SPIKE; PMID 18469858]
23. CTDP1 (RNA polymerase II subunit A C-terminal domain phosphatase) activates [this gene product] [SIGNOR; PMID 27670139]
24. GSK3B (Glycogen synthase kinase-3 beta) inhibits [this gene product] [PhosphoSite, SIGNOR, iPTMnet; PMID 24817118]
25. NIM1K (Serine/threonine-protein kinase NIM1) inhibits [this gene product] [SIGNOR; PMID 8515817]
26. PAK1 (Serine/threonine-protein kinase PAK 1) inhibits [this gene product] [SIGNOR; PMID 15037762]
27. PPP2R2A (Serine/threonine-protein phosphatase 2A 55 kDa regulatory subunit B alpha isoform) activates [this gene product] [SIGNOR; PMID 33108758]
28. Signalling regulators without a cited paper, each inhibits [this gene product]: KLF2 [Wang]
29. AR (Androgen receptor) represses transcription of [this gene product] [HTRIdb, SIGNOR, TRRUST, DoRothEA confidence D; PMID 16281084, 20610535]
30. FOS (Protein c-Fos) induces transcription of [this gene product] [ENCODE-proximal, ExTRI, NTNU.Curated, PAZAR, DoRothEA confidence D; PMID 11500387, 16000406]
31. FOSB+JUN complex induces transcription of [this gene product] [ExTRI, NTNU.Curated; PMID 11500387, 16000406]
32. FOSB+JUNB complex induces transcription of [this gene product] [ExTRI, NTNU.Curated; PMID 11500387, 16000406]
33. FOSB+JUND complex induces transcription of [this gene product] [ExTRI, NTNU.Curated; PMID 11500387, 16000406]
34. FOSL1+JUN complex induces transcription of [this gene product] [ExTRI, NTNU.Curated; PMID 11500387, 16000406]
35. FOSL1+JUNB complex induces transcription of [this gene product] [ExTRI, NTNU.Curated; PMID 11500387, 16000406]
36. FOSL1+JUND complex induces transcription of [this gene product] [ExTRI, NTNU.Curated; PMID 11500387, 16000406]
37. FOSL2+JUN complex induces transcription of [this gene product] [ExTRI, NTNU.Curated; PMID 11500387, 16000406]
38. FOSL2+JUNB complex induces transcription of [this gene product] [ExTRI, NTNU.Curated; PMID 11500387, 16000406]
39. FOSL2+JUND complex induces transcription of [this gene product] [ExTRI, NTNU.Curated; PMID 11500387, 16000406]
40. FOS+JUN complex induces transcription of [this gene product] [ExTRI, NTNU.Curated; PMID 11500387, 16000406]
41. FOS+JUNB complex induces transcription of [this gene product] [ExTRI, NTNU.Curated; PMID 11500387, 16000406]
42. FOS+JUND complex induces transcription of [this gene product] [ExTRI, NTNU.Curated; PMID 11500387, 16000406]
43. JUN complex induces transcription of [this gene product] [ExTRI, NTNU.Curated; PMID 11500387, 16000406]
44. JUNB complex induces transcription of [this gene product] [ExTRI, NTNU.Curated; PMID 11500387, 16000406]
45. JUNB+JUND complex induces transcription of [this gene product] [ExTRI, NTNU.Curated; PMID 11500387, 16000406]
46. JUND complex induces transcription of [this gene product] [ExTRI, NTNU.Curated; PMID 11500387, 16000406]
47. JUN+JUNB complex induces transcription of [this gene product] [ExTRI, NTNU.Curated; PMID 11500387, 16000406]
48. JUN+JUND complex induces transcription of [this gene product] [ExTRI, NTNU.Curated; PMID 11500387, 16000406]
49. KLF2 (Krueppel-like factor 2) represses transcription of [this gene product] [ExTRI, GEREDB, TRRUST, DoRothEA confidence D; PMID 15735666, 21382345]
50. E2F4 (Transcription factor E2F4) induces transcription of [this gene product] [DoRothEA-A, ENCODE-proximal, HTRIdb, PAZAR, ReMap, RegNetwork, TRED, DoRothEA confidence A; PMID 17531812]
51. FOXP3 (Forkhead box protein P3) regulates transcription of [this gene product] [HTRIdb; PMID 20554955]
52. JUN (Transcription factor Jun) induces transcription of [this gene product] [ENCODE-proximal, NTNU.Curated; PMID 11500387]
53. KDM4B (Lysine-specific demethylase 4B) regulates transcription of [this gene product] [TRRUST; PMID 20682797]
54. KLF3 (Krueppel-like factor 3) represses transcription of [this gene product] [ExTRI, NTNU.Curated; PMID 22115574]
55. STAT6 (Signal transducer and activator of transcription 6) regulates transcription of [this gene product] [PAZAR; PMID 21828071]
56. hsa-miR-195-5p targets the mRNA of [this gene product] [miR2Disease, miRTarBase, ncRDeathDB; PMID 19823043, 37732296, 22190509]
57. hsa-miR-16 targets the mRNA of [this gene product] [miRTarBase; PMID 24336073, 25594541]
58. hsa-miR-381 targets the mRNA of [this gene product] [miRTarBase, ncRDeathDB; PMID 23778472, 23816136]
59. hsa-miR-381-5p targets the mRNA of [this gene product] [ncRDeathDB; PMID 23778472, 23816136]
60. hsa-miR-424-5p targets the mRNA of [this gene product] [miRTarBase, ncRDeathDB; PMID 19956200, 23778472]
61. hsa-miR-106b targets the mRNA of [this gene product] [miRTarBase; PMID 21283765]
62. hsa-miR-128a targets the mRNA of [this gene product] [miRTarBase; PMID 21358821]
63. hsa-miR-155* targets the mRNA of [this gene product] [miRTarBase; PMID 33208342]
64. hsa-miR-15a-5p targets the mRNA of [this gene product] [miRTarBase; PMID 25594541]
65. hsa-miR-15b targets the mRNA of [this gene product] [miRTarBase; PMID 25594541]
66. hsa-miR-17-5p targets the mRNA of [this gene product] [miRTarBase; PMID 21283765]
67. hsa-miR-195-3p targets the mRNA of [this gene product] [ncRDeathDB; PMID 22190509]
68. hsa-miR-20;hsa-miR-20a targets the mRNA of [this gene product] [miRTarBase; PMID 21283765]
69. hsa-miR-221 targets the mRNA of [this gene product] [miRTarBase; PMID 23630541]
70. hsa-miR-26a-5p targets the mRNA of [this gene product] [miRTarBase; PMID 24336073]
71. hsa-miR-27a targets the mRNA of [this gene product] [miRTarBase; PMID 21358821]
72. hsa-miR-27b targets the mRNA of [this gene product] [miRTarBase; PMID 21358821]
73. hsa-miR-424-3p targets the mRNA of [this gene product] [ncRDeathDB; PMID 23778472]
74. hsa-miR-497 targets the mRNA of [this gene product] [miRTarBase, ncRDeathDB; PMID 23531080]
75. hsa-miR-497-3p targets the mRNA of [this gene product] [ncRDeathDB; PMID 23531080]
76. hsa-miR-503 targets the mRNA of [this gene product] [miRTarBase; PMID 19956200]
77. hsa-miR-520a targets the mRNA of [this gene product] [miRTarBase; PMID 32606749]
78. hsa-miR-524-5p targets the mRNA of [this gene product] [miRTarBase; PMID 24194606]
79. Small molecules without a cited paper, each acts on [this gene product]: 60750 [CancerDrugsDB]
80. Phosphorylation at Ser53 by PLK1 [HPRD, KEA, NCI-PID, PhosphoNetworks, PhosphoSite, REACH, RLIMS-P, Reactome, SIGNOR, Sparser, dbPTM, phosphoELM; PMID 15070733, 16085715, 15350223, 19489726, 23051732, 26899266, 28415805, 30067982]; CDK1 [KEA, REACH, RLIMS-P, Sparser; PMID 15070733, 16085715, 19489726, 30067982]; PLK2 [KEA; PMID 15070733, 16085715]
81. Phosphorylation at Ser121 by CSNK2A1 [KEA, PhosphoSite, SIGNOR, phosphoELM; PMID 16085715]
82.  at Ser123 by CDK2 [SIGNOR; PMID 16085715]
83. Dephosphorylation at Ser123 by CDC14A [SIGNOR; PMID 23051732]
84. Phosphorylation at Ser123 by CDK1 [HPRD, KEA, PhosphoSite, REACH, RLIMS-P, SIGNOR, Sparser, dbPTM, phosphoELM; PMID 15070733, 16085715, 17570479, 19489726, 23051732, 30067982]; PLK1 [NCI-PID, REACH, RLIMS-P, SIGNOR, Sparser; PMID 15070733, 15350223, 16085715, 19489726, 30067982]; PLK2 [KEA; PMID 15070733, 16085715]; CDC14A [REACH, RLIMS-P, SIGNOR; PMID 23051732]; CDK2 [SIGNOR; PMID 16085715]; CCNB1 [SIGNOR; PMID 23051732]
85. Dephosphorylation at Ser139 by CDC14A [SIGNOR; PMID 23051732]
86. Phosphorylation at Ser139 by CDK1 [KEA, PhosphoSite, RLIMS-P; PMID 17570479, 23051732]; CDC14A [REACH, SIGNOR; PMID 23051732]
87. Phosphorylation at Thr173 by [this gene product] [HPRD, KEA, PhosphoSite, phosphoELM; PMID 17192257, 18691976, 19651622]
88. Phosphorylation at Thr187 by CSNK2A1 [KEA; PMID 16964243]
89. Phosphorylation at Thr190 by CSNK2A1 [KEA; PMID 16964243]
90. Phosphorylation at Ser193 by CSNK2A1 [KEA; PMID 16964243]
91. Phosphorylation at Ser211 by GSK3B [PhosphoSite, SIGNOR; PMID 24817118]
92. Phosphorylation at Ser212 by CSNK1D [PhosphoSite, SIGNOR; PMID 24817118]
93. Phosphorylation at Ser642 by BRSK2 [HPRD, KEA, PhosphoSite, phosphoELM; PMID 15150265, 15964826]; BRSK1 [HPRD, KEA, PhosphoSite, SIGNOR, phosphoELM; PMID 15150265, 15964826]; AKT1 [HPRD, KEA, PhosphoSite, phosphoELM; PMID 15964826]
94. Binding partners, no direction known: PIN1 [HINT, Lit-BM-17; PMID 18062707, 9499405]; SFN [IntAct, SPIKE; PMID 15778465, 36931259]; YWHAQ [HINT, InnateDB; PMID 15161933, 15964826, 36931259]; YWHAZ [HINT, HPRD, IntAct, Lit-BM-17, SPIKE; PMID 15161933, 35271311, 36931259]

Intercellular roles and location: intracellular, receptor

Target: WEE1
Identifier: P30291
Protein name: Wee1-like protein kinase